Organism: Pseudomonas aeruginosa PAO1
Location: Cytoplasmic
General function: regulation of transcription, DNA-templated
Specific function: sequence-specific DNA binding transcription factor activity

## Gene Ontology
Function: sequence-specific DNA binding transcription factor activity
Process: regulation of transcription, DNA-templated

Protein: probable transcriptional regulator (PA1067)